Reaction: H2O + UDP-2,3-bis(3-hydroxytetradecanoyl)glucosamine <-> UMP + 2,3-Bis(3-hydroxytetradecanoyl)-beta-D-glucosaminyl 1-phosphate (SABIO-RK)
Pathways: Lipopolysaccharide biosynthesis; Metabolic pathways
KEGG Reaction: R04549